Protein: Dlg4 (discs large MAGUK scaffold protein 4)
Species: Rattus norvegicus
Database: PhosphoSitePlus regulatory sites
Protein type: Adaptor/scaffold
UniProt: P31016

Modified sites with a known effect (9):
- T19 phosphorylation: YRYQDEDtPPLEHSP | function: receptor internalization, induced; protein degradation; intracellular localization | process: neural plasticity; autophagy, induced | note: regulates AMPAR mobility | PMID 23864697; 33990590
- S73 phosphorylation: ITLERGNsGLGFSIA | domain PDZ | function: molecular association, regulation; intracellular localization; activity, inhibited | process: cell growth, altered | protein binding: NMDAR2A (disrupted) | note: enhances trafficking of SHANK2 and PSD-95 itself | PMID 17156196; 19081375
- S295 phosphorylation: PTSPRRYsPVAKDLL | domain PDZ_assoc | function: activity, induced; protein stabilization; intracellular localization | note: Dephosphorylation of S295 induce phosphorylation at site T19; enhances GluR surface expression and current potentiation | PMID 17988632; 23864697
- Y397 phosphorylation: AQYKPEEySRFEAKI | function: protein conformation | protein binding: CRIPT (disrupted) | note: Y397E mutant showed dissociation, triple mutant Y397E/S415E/S418E showed stronger dissociation | PMID 21965656
- S415 phosphorylation: REQLMNSsLGSGTAS | function: protein conformation | protein binding: CRIPT (disrupted) | note: Y397E mutant showed dissociation, triple mutant Y397E/S415E/S418E showed stronger dissociation | PMID 21965656
- S418 phosphorylation: LMNSSLGsGTASLRS | function: protein conformation | protein binding: CRIPT (disrupted) | note: Y397E mutant showed dissociation, triple mutant Y397E/S415E/S418E showed stronger dissociation | PMID 21965656
- Y523 phosphorylation: REDSVLSyETVTQME | function: activity, induced | PMID 18721130
- Y533 phosphorylation: VTQMEVHyARPIIIL | domain Guanylate_kin | function: molecular association, regulation; intracellular localization | note: regulates synaptic clustering | PMID 20220006
- S561 phosphorylation: EFPDKFGsCVPHTTR | domain Guanylate_kin | function: protein conformation | protein binding: PSD-95 (induced) | note: GK domain forms an intramolecular interaction with the adjacent SH3 domain, spine structural plasticity | PMID 28790172
